Alpha-2,8-sialyltransferase 8F (gene ST8SIA6, UniProt P61647, HMDBP13569); also called Sialyltransferase 8F, Sialyltransferase St8Sia VI, SIAT8-F, ST8SiaVI

Organism: Homo sapiens
EC: 2.4.99.-
Specific function: Alpha-2,8-sialyltransferase that prefers O-glycans to N-glycans or glycolipids as acceptor substrates. The minimal acceptor substrate is the NeuAc-alpha-2,3(6)-Gal sequence at the non-reducing end of their carbohydrate groups.
Domains: Glyco_transf_29 (PF00777)

Pathways:
protein glycosylation

Associated metabolites:
Ganglioside GM3

Gene Ontology:
Biological process: ganglioside biosynthetic process; protein O-linked glycosylation; N-glycan processing; carbohydrate biosynthetic process; glycoprotein metabolic process; blastocyst hatching; oligosaccharide metabolic process; protein glycosylation; glycolipid biosynthetic process
Cellular component: Golgi membrane; integral to membrane
Molecular function: sialyltransferase activity; alpha-N-acetylneuraminate alpha-2,8-sialyltransferase activity

References:
PMID 15489334, PMID 15164054